MNXR174362: N-acetyl-alpha-D-glucosaminidase

Reaction: ALPHA_ACETYLGLUCOSAMINIDES (MNXM491412) + H2O (WATER) = RH (MNXM681118) + N-acetyl-alpha-D-glucosamine (MNXM97255)
Not balanced or not checked.
EC numbers: 3.2.1.50 (alpha-N-acetylglucosaminidase)

The same reaction in each source database:
- ModelSEED rxn17968 (N-acetyl-alpha-D-glucosaminidase; 3.2.1.50-RXN.c; N-acetyl-alpha-glucosaminidase; alpha-D-2-acetamido-2-deoxyglucosidase; alpha-N-acetyl-D-glucosaminide N-acetylglucosaminohydrolase; alpha-N-acetylglucosaminidase; alpha-acetylglucosaminidase): H2O + ALPHA_ACETYLGLUCOSAMINIDES = N-acetyl-alpha-D-glucosamine + RH
